Mechanism capable of expressing or inhibiting an effect of Temozolomide (TMZ)
Cushing’s Disease. Hiroshi Nishioka, et al. J Clin Med. 2019 Nov;8(11):1951. PMC6912360, F8

Mechanism capable of expressing or inhibiting an effect of Temozolomide (TMZ). TMZ exerts its cytotoxic effects through methylation at the O6 position of guanine (G) which gives rise to DNA adducts and consequently, tumor cell apoptosis. In contrast, O6-methylguanine-DNA methyltransferase (MGMT) is a DNA repair enzyme that counteracts the effects of TMZ by removing alkylating adducts from DNA. The mismatch repair (MMR) pathway plays important roles in the removal and maintenance of DNA base mismatches caused by incorrect insertions or deletions arising from DNA replication. Base mismatches are detected by the heterodimers of MSH2 and MSH6, which assist another heterodimeric complex of MLH1 and PMS2. Unrepaired TMZ-induced O6-methyl-guanine (MeG) can pair with cytosine (C) or thymidine (T) and the nucleotide pair of O6-MeG/C or O6-MeG/T is detected by the MMR system. Keeping O6-MeG intact, only newly synthesized strands are excised, and this repair cycle will be repeated. With this useless cycle, MMR pathway stimulates DNA damage-induced G2 checkpoint and apoptosis during DNA synthesis. Therefore, the inactivation of MMR is associated with tolerance to the cytotoxic effects of alkylating agents.

Possible Homo sapiens genes, matched automatically to the figure's text: MSH2, MSH6, MLH1, PMS2, MGMT
